PABPC1P4 (Homo sapiens): relations recorded in Comparative Toxicogenomics Database

PABPC1P4 is affected by chloropicrin [PMID 26352163].